Characterization of phenotypes in melanoma cell populations resistant to dabrafenib or AZ628
BRAF-Mutated Melanoma Cell Lines Develop Distinct Molecular Signatures After Prolonged Exposure to AZ628 or Dabrafenib: Potential Benefits of the Antiretroviral Treatments Cabotegravir or Doravirine on BRAF-Inhibitor-Resistant Cells. Valentina Zanrè, et al. Int J Mol Sci. 2024 Nov;25(22). PMC11593403, F10

Characterization of phenotypes in melanoma cell populations resistant to dabrafenib or AZ628. This figure illustrates various features of melanoma cell populations with respect to signaling pathways, cell cycle regulation, and susceptibility to cell death. Receptor tyrosine kinase (RTK): including tyrosine-protein kinase receptor UFO (AXL) and mesenchymal–epithelial transition factor (c-Met). RAS/RAF/MAPK signaling pathway: detailing expression levels of V-raf murine sarcoma viral oncogenes (RAF) including BRAF and CRAF isoforms, as well as total extracellular signal-regulated kinases (ERK) expression. Pro-proliferative proteins: including phosphorylation levels of retinoblastoma protein (pRb) and M-phase inducer phosphatase 3 (pCDC25C), along with cyclin D1 and cyclin A2 expression. Apoptosis markers: displaying levels of cleaved poly (ADP-ribose) polymerase (cPARP) and mitochondrial carrier homolog 2 (MTCH2). Ferroptosis markers: highlighting the expression of transferrin and heme oxygenase-1 (HO-1), both of which contribute to increased intracellular iron. Levels of ferritin heavy chain 1 (FTH1), glutathione peroxidase 4 (GPX4), and cystine-glutamate antiporter (SLC7A11) are also presented

Candidate Homo sapiens genes, from OCR of the figure and alias matching: AXL, BRAF, MTCH2, CCND1, CCNA2, FTH1, GPX4, SLC7A11
